# Histone-lysine N-methyltransferase PRDM9 (gene PRDM9, UniProt Q9NQV7, HMDBP11898, locus 5p14); also called PR domain zinc finger protein 9, PR domain-containing protein 9

Organism: Homo sapiens
EC: 2.1.1.-, 2.1.1.359, 2.1.1.354, 2.1.1.355, 2.1.1.362, 2.1.1.361
Specific function: Histone methyltransferase that specifically trimethylates 'Lys-4' of histone H3 during meiotic prophase and is essential for proper meiotic progression. Does not have the ability to mono- and dimethylate 'Lys-4' of histone H3. H3 'Lys-4' methylation represents a specific tag for epigenetic transcriptional activation. Plays a central role in the transcriptional activation of genes during early meiotic prophase (By similarity).

## Reactions
S-Adenosylmethionine + L-lysine-[histone] = S-Adenosylhomocysteine + N(6)-methyl-L-lysine-[histone] (experimental data)

## Associated metabolites
S-Adenosylmethionine; S-Adenosylhomocysteine

## Gene Ontology
Biological process: histone lysine methylation; meiotic gene conversion; transcription, DNA-dependent; regulation of transcription, DNA-dependent; positive regulation of reciprocal meiotic recombination
Cellular component: chromosome; nucleoplasm
Molecular function: histone-lysine N-methyltransferase activity; nucleic acid binding; zinc ion binding; metal ion binding